Organism: Homo sapiens
Source: scConnect, family

Members (2):
1. SLC11A1, SLC11A2

Category: SLC11 family of proton-coupled metal ion transporters